Complex: DKK1-KREMEN1-LRP6 complex
Species: Homo sapiens
Database: CORUM
Description: DKK1-KREMEN1-LRP6 complex is also characterized in PMID 12050670.
Cell line: HEK cells
Purification: x-ray crystallography
Reference: PMID 27524201

Subunits (3):
- DKK1 (dickkopf Wnt signaling pathway inhibitor 1): Dickkopf-related protein 1
- KREMEN1 (kringle containing transmembrane protein 1): Kremen protein 1
- LRP6 (LDL receptor related protein 6): Low-density lipoprotein receptor-related protein 6
